MAPK cascades
ERK/MAPK signalling pathway and tumorigenesis. Yan-Jun Guo, et al. Exp Ther Med. 2020 Mar;19(3):1997-2007. PMC7027163, F1

MAPK cascades. MAPKs, which are present in the cytoplasm and can be translocated into the nucleus, catalyse the phosphorylation of dozens of cytosolic proteins and numerous nuclear transcription factors. Adapted from (). MAPK, mitogen-activated protein kinase; MAP4K, MAPK kinase kinase kinase; MAP3K, MAPK kinase kinase; MAPKK, MAPK kinase; MAPKAPK, mitogen-activated protein kinase-activated protein kinases; MEK, Ras/Raf/MAPK; RSK, ribosomal s6 kinase; MSK, mitogen- and stress-activated protein kinases; MNK, MAP kinase-interacting serine/threonine-protein kinases; cPLA2, cytosolic phospholipase A2; c-FOS, proto-oncogene c-Fos; Elk1, ETS domain-containing protein Elk-1; Ets1, Protein C-ets-1; SP-1, transcription factor Sp1.

Candidate Homo sapiens genes, from OCR of the figure and alias matching: APP, ELK1, ETS1, SP1
